Sigmulon: sigma70 sigmulon (part 5 of 7)
Species: Escherichia coli K-12 MG1655
Database: RegulonDB 14.5

Promoters:
- artPp (first gene artP, L-arginine ABC transporter ATP binding subunit); -35 box TTGCAT; -10 box TACTAT; strong evidence; PMID 14529615, 17850814, 8801422
- artJp (first gene artJ, L-arginine ABC transporter periplasmic binding protein); -35 box TTGCAT; -10 box CATTGT; confirmed evidence; PMID 14529615, 17850814, 21398637, 8801422
- gloAp (first gene gloA, lactoylglutathione lyase); -35 box TTGCGA; -10 box TATACT; weak evidence; PMID 14529615, 9628737
- yebCp (first gene yebC, putative transcriptional regulator YebC); -35 box CCGGCA; -10 box AATTAA; weak evidence; PMID 14529615, 1657895, 1885548
- ruvCp (first gene ruvC, crossover junction endodeoxyribonuclease RuvC); -35 box TTGCGA; -10 box TACCAT; weak evidence; PMID 14529615, 1657895, 1885548
- nudBp (first gene nudB, dihydroneopterin triphosphate diphosphatase); -35 box CGGCAA; -10 box GAGCAT; weak evidence; PMID 14529615, 1885548
- yebBp1 (first gene yebB, putative papain-like amidase YebB); -35 box ATGAAC; -10 box TATAAT; weak evidence; PMID 14529615, 1657895
- ydjMp (first gene ydjM, inner membrane protein YdjM); -35 box TTACAC; -10 box TATAAA; weak evidence; PMID 14529615
- dinQp (first gene dinQ, membrane toxin DinQ); -35 box GGTTTTA; -10 box ATGATT; strong evidence; PMID 23408903, 22829598
- dutp (first gene dut, dUTP diphosphatase); -35 box TTAACA; -10 box TACACC; weak evidence; PMID 14529615, 6139280
- narKp2 (first gene narK, nitrate:nitrite antiporter NarK); -35 box TTTACA; -10 box TAATTT; weak evidence; PMID 14529615, 1474901
- acrRp (first gene acrR, DNA-binding transcriptional repressor AcrR); -35 box TTAATA; -10 box TATTAT; weak evidence; PMID 14529615
- zinTp (first gene zinT, metal-binding protein ZinT); -35 box TTGCAT; -10 box TATAAC; strong evidence; PMID 12480884, 14529615
- mltFp (first gene mltF, membrane-bound lytic murein transglycosylase F); -35 box CTCATT; -10 box TATTAT; weak evidence; PMID 14529615
- acrEp (first gene acrE, multidrug efflux pump membrane fusion lipoprotein AcrE); -35 box TTTCAA; -10 box TAGAAT; weak evidence; PMID 14529615
- dcuSp (first gene dcuS, sensor histidine kinase DcuS); -35 box TTGAAT; -10 box GATAAT; strong evidence; PMID 14529615, 15995204
- bcsBp (first gene bcsB, cellulose synthase periplasmic subunit); -35 box TTCTCT; -10 box TATTCC; weak evidence; PMID 14529615
- pcnBp1 (first gene pcnB, poly(A) polymerase I); -35 box ATGCTG; -10 box TTTTTT; strong evidence; PMID 14529615, 16330100, 20700605
- pcnBp2 (first gene pcnB, poly(A) polymerase I); -35 box TGCCCG; -10 box CATTCT; strong evidence; PMID 14529615, 16330100, 20700605
- cobUp1 (first gene cobU, cobinamide-P guanylyltransferase / cobinamide kinase); -35 box ATCTTA; -10 box AATGCT; strong evidence; PMID 14529615, 7592411
- cobUp2 (first gene cobU, cobinamide-P guanylyltransferase / cobinamide kinase); -35 box TTCATT; -10 box AATCCA; strong evidence; PMID 14529615, 7592411
- ascFp (first gene ascF, β-glucoside specific PTS enzyme IIBC component); -35 box TTGCTT; -10 box CATGAT; strong evidence; PMID 14529615, 1630307, 19633077
- ascGp; -35 box AGGACA; -10 box TACACT; weak evidence; PMID 14529615, 1630307
- feoAp (first gene feoA, Fe(2+) transport protein A); -35 box TTGCTG; -10 box TATCAT; weak evidence; PMID 14529615, 16718600
- glyQp (first gene glyQ, glycine—tRNA ligase subunit α); -35 box CTGTAT; -10 box TATACT; weak evidence; PMID 14529615, 6290471
- hipBp (first gene hipB, antitoxin/DNA-binding transcriptional repressor HipB); -35 box TTGACT; -10 box TAAAAC; strong evidence; PMID 14529615, 1715862
- ribFp (first gene ribF, bifunctional riboflavin kinase / FMN adenylyltransferase); -35 box TTAACC; -10 box TATACT; confirmed evidence; PMID 14529615, 2985604, 3294831
- rimPp (first gene rimP, ribosome maturation factor RimP); -35 box TTCCCT; -10 box TATACT; confirmed evidence; PMID 14529615, 16862137, 21398637, 2481042, 30916329
- yhdTp (first gene yhdT, DUF997 domain-containing protein YhdT); -35 box CTGGGG; -10 box TACAAT; strong evidence; PMID 14529615, 8226664
- argAp (first gene argA, N-acetylglutamate synthase); -35 box TTTATA; -10 box TAAAAA; weak evidence; PMID 14529615
- tppBp (first gene dtpA, dipeptide/tripeptide:H+ symporter DtpA); -35 box TTACAA; -10 box GATAGT; strong evidence; PMID 14529615, 15175316
- appYp1 (first gene appY, DLP12 prophage; DNA-binding transcriptional activator AppY); -35 box TTTAAT; -10 box TAAAAT; weak evidence; PMID 14529615
- tsrp1 (first gene tsr, methyl-accepting chemotaxis protein Tsr); -35 box ATGTTG; -10 box TAAAGT; weak evidence; PMID 10542180, 14529615
- ysgAp (first gene ysgA, putative dienelactone hydrolase); -35 box TTACCG; -10 box GATACT; weak evidence; PMID 14529615
- ychOp (first gene ychO, putative invasin YchO); -35 box TTGCCA; -10 box TATGGT; weak evidence; PMID 14529615
- dacCp (first gene dacC, D-alanyl-D-alanine carboxypeptidase DacC); -35 box TTTACC; -10 box TAAGTT; weak evidence; PMID 14529615
- micCp (first gene micC, small regulatory RNA MicC); -35 box ATTATA; -10 box TATTCT; confirmed evidence; PMID 14529615, 15466019, 29211019, 30107543
- trpSp (first gene trpS, tryptophan—tRNA ligase); -35 box ATCGAT; -10 box TAATTT; strong evidence; PMID 14529615, 6171561
- pepDp3 (first gene pepD, peptidase D); -35 box TTTTCT; -10 box AATACT; strong evidence; PMID 14523117, 14529615
- bolAp2 (first gene bolA, DNA-binding transcriptional dual regulator BolA); -35 box GTGTTT; -10 box TAAACT; strong evidence; PMID 14529615, 2684651
- tigp; -35 box TTCTCG; -10 box TATAAT; weak evidence; PMID 14529615, 2684651
- dicBp (first gene dicB, Qin prophage; cell division inhibition protein DicB); -35 box CTGGAG; -10 box CAAAAT; weak evidence; PMID 14529615, 3041373
- lspAp (first gene lspA, lipoprotein signal peptidase); -35 box TTGACC; -10 box CAGACT; strong evidence; PMID 14529615, 2432063, 25266388, 2985604, 3294831
- aroHp2 (first gene aroH, 3-deoxy-7-phosphoheptulonate synthase, Trp-sensitive); -35 box TTGAAA; -10 box TATCGT; strong evidence; PMID 14529615, 1677907
- rpmIp (first gene rpmI, 50S ribosomal subunit protein L35); -35 box CTAACG; -10 box TATAAT; confirmed evidence; PMID 14529615, 21398637, 2191140, 2838394, 6317865, 6353409, 6368838
- relAp2 (first gene relA, GDP/GTP pyrophosphokinase); -35 box CTGTAT; -10 box GATACT; confirmed evidence; PMID 14529615, 17159291, 21398637
- rnep1 (first gene rne, ribonuclease E); -35 box TTGCTA; -10 box AATAAT; strong evidence; PMID 11849544, 14529615, 1704367
- rnep2 (first gene rne, ribonuclease E); -35 box GTGAGT; -10 box TAAAAG; strong evidence; PMID 11849544, 14529615
- rnep3 (first gene rne, ribonuclease E); -35 box TTCGCG; -10 box TATATT; strong evidence; PMID 11849544, 14529615
- hemHp (first gene hemH, ferrochelatase); -35 box TTAGTT; -10 box TACAAT; weak evidence; PMID 11443091, 14529615
- pitBp (first gene pitB, metal phosphate:H+ symporter PitB); -35 box TTGCCC; -10 box GATAAT; weak evidence; PMID 11443103, 14529615
- defp (first gene def, peptide deformylase); -35 box CTGTCA; -10 box TAGAAT; strong evidence; PMID 14529615, 8432722
- tomBp (first gene tomB, Hha toxicity modulator TomB); -35 box ATGAAA; -10 box TATAGT; strong evidence; PMID 14529615, 16861804, 22751503
- yccAp (first gene yccA, modulator of FtsH protease); -35 box TTCTGG; -10 box TATGCT; strong evidence; PMID 14529615, 16861804, 31992590
- ldtCp (first gene ldtC, L,D-transpeptidase LdtC); -35 box CTGCAC; -10 box CATAAT; strong evidence; PMID 14529615, 16861804
- efeUp (first gene efeU, inactive ferrous iron permease EfeU); strong evidence; PMID 16861804
- yebEp (first gene yebE, DUF533 domain-containing inner membrane protein YebE); -35 box TTTTCT; -10 box TATGCT; strong evidence; PMID 14529615, 16861804
- dgcZp (first gene dgcZ, diguanylate cyclase DgcZ); -35 box TTGACG; -10 box TAGAAT; confirmed evidence; PMID 14529615, 16861804, 18713317, 19838305
- ftnBp2 (first gene ftnB, putative ferritin-like protein); -35 box TTTTCT; -10 box TATTCT; strong evidence; PMID 14529615, 16861804
- yqjAp1 (first gene yqjA, DedA family protein YqjA); -35 box CTCTCG; -10 box CAAAAT; strong evidence; PMID 14529615, 16861804
- hslJp (first gene hslJ, lipoprotein implicated in Novobiocin resistance); -35 box ATAATC; -10 box TATTCT; strong evidence; PMID 14529615, 14663078
- yjbEp1 (first gene yjbE, uncharacterized protein YjbE); -35 box GTAATT; -10 box TATACT; strong evidence; PMID 14529615, 21396442
- yrbGp (first gene yrbG, putative transport protein YrbG); -35 box TTGTTT; -10 box TAAAGT; strong evidence; PMID 14529615, 16765569
- kdsCp1 (first gene kdsC, 3-deoxy-D-manno-octulosonate 8-phosphate phosphatase KdsC); -35 box TGGCGA; -10 box TATGCA; weak evidence; PMID 14529615, 21402154
- gspCp3 (first gene gspC, type II secretion system protein GspC); -35 box ATGCAA; -10 box TATACT; strong evidence; PMID 11118204, 14529615
- gspCp2 (first gene gspC, type II secretion system protein GspC); -35 box TTGATT; -10 box TACTAT; strong evidence; PMID 11118204, 14529615
- gspAp1 (first gene gspA, type II secretion system protein GspA); -35 box TTGGGT; -10 box TATAAA; strong evidence; PMID 11118204, 14529615
- gspAp2 (first gene gspA, type II secretion system protein GspA); -35 box TTGTAT; -10 box TATTAA; strong evidence; PMID 11118204, 14529615
- iraPp1 (first gene iraP, anti-adaptor protein IraP); -35 box TGCGCA; -10 box AATAAT; strong evidence; PMID 14529615, 16938894, 17640895
- relBp (first gene relB, Qin prophage; antitoxin/DNA-binding transcriptional repressor RelB); -35 box TTGCCC; -10 box GATACT; strong evidence; PMID 14529615, 29728462, 2990907
- ycaRp (first gene ycaR, PF03966 family protein YcaR); -35 box ATAGAC; -10 box TATGAT; strong evidence; PMID 14529615, 7543480
- mreBp3 (first gene mreB, dynamic cytoskeletal protein MreB); -35 box CTGCCG; -10 box TAGAAT; weak evidence; PMID 14529615, 17090951
- rydCp (first gene rydC, small regulatory RNA RydC); -35 box TTTATT; -10 box TATAAT; strong evidence; PMID 14529615, 15618228
- yejAp; -35 box GTGGTA; -10 box TATTAT; weak evidence; PMID 14529615
- mtnp (first gene mtn, 5'-methylthioadenosine/S-adenosylhomocysteine nucleosidase); -35 box ATACGC; -10 box TAAACT; strong evidence; PMID 14529615, 16950920
- ileSp1 (first gene ileS, isoleucine—tRNA ligase); -35 box CTGGTC; -10 box TATTAC; strong evidence; PMID 14529615, 2580835, 3294831
- dapBp2 (first gene dapB, 4-hydroxy-tetrahydrodipicolinate reductase); -35 box TTCACT; -10 box TATCAT; strong evidence; PMID 14529615, 6094578
- cyaAp2 (first gene cyaA, adenylate cyclase); -35 box GTGGCA; -10 box TAACAT; strong evidence; PMID 14529615, 2982847
- dapEp (first gene dapE, succinyl-diaminopimelate desuccinylase); -35 box TTGCTC; -10 box TATGCT; weak evidence; PMID 14529615, 1644752
- yffBp; weak evidence; PMID 1644752
- hypFp1; weak evidence; PMID 16115199
- hypFp2 (first gene hypF, carbamoyl--[HypE] ligase); -35 box GTAGCG; -10 box GAAAAT; weak evidence; PMID 14529615, 16115199
- hypFp3 (first gene hypF, carbamoyl--[HypE] ligase); -35 box GTATCG; -10 box GAGAAT; weak evidence; PMID 14529615, 16115199
- pdeLp1 (first gene pdeL, DNA-binding transcriptional regulator/c-di-GMP phosphodiesterase PdeL); -35 box GTATTTTCA; -10 box TCATAT; weak evidence; PMID 16115199, 21398637
- pdeLp2 (first gene pdeL, DNA-binding transcriptional regulator/c-di-GMP phosphodiesterase PdeL); -35 box TTGGCA; -10 box TATCAT; weak evidence; PMID 14529615, 16115199
- hisJp (first gene hisJ, histidine ABC transporter periplasmic binding protein); -35 box TTGCCT; -10 box CACGAT; weak evidence; PMID 14529615, 16862137, 17850814
- hchAp1 (first gene hchA, protein/nucleic acid deglycase 1); -35 box TTGACT; -10 box TAAAAA; weak evidence; PMID 14529615, 16796689
- ccpp (first gene ccp, cytochrome c peroxidase); -35 box ATCAAA; -10 box TATGAT; strong evidence; PMID 14529615, 17464064
- sgrSp (first gene sgrS, small regulatory RNA SgrS); -35 box TTTATT; -10 box AATAAT; strong evidence; PMID 14529615, 15522088
- sgrRp (first gene sgrR, DNA-binding transcriptional dual regulator SgrR); -35 box TTGCTT; -10 box TAATAT; weak evidence; PMID 14529615
- alaCp (first gene alaC, glutamate—pyruvate aminotransferase AlaC); -35 box TTCCTC; -10 box TAAAAT; weak evidence; PMID 14529615
- ryeAp (first gene ryeA, small antisense RNA RyeA); -35 box TGGACT; -10 box TATGGT; strong evidence; PMID 11448770, 31270363, 14602901
- sraGp (first gene sraG, small regulatory RNA SraG); -35 box TTACGA; -10 box TGTAATA; strong evidence; PMID 11448770, 27495318
- glmZp (first gene glmZ, small regulatory RNA GlmZ); -35 box TTATTT; -10 box CATAAT; strong evidence; PMID 11448770, 14529615, 19843219, 20965974
- rdlDp (first gene rdlD, antisense regulatory RNA RdlD); -35 box TTGTAA; -10 box TATTCT; strong evidence; PMID 12123448, 14529615
- aptp (first gene apt, adenine phosphoribosyltransferase); -35 box TTGCAA; -10 box TACATT; weak evidence; PMID 14529615, 3527873
- symEp (first gene symE, nucleoid-associated protein SymE); -35 box TTCCCC; -10 box TATACA; weak evidence; PMID 14529615, 17462020
- symRp (first gene symR, small regulatory RNA antitoxin SymR); -35 box CTGCTT; -10 box TAGAAT; strong evidence; PMID 14529615, 15718303, 17462020
- rcnAp (first gene rcnA, Ni2+/Co2+ exporter); -35 box ATGAGA; -10 box AAGAAT; weak evidence; PMID 14529615, 21040754
- rcnRp (first gene rcnR, DNA-binding transcriptional repressor RcnR); -35 box AAGAAG; -10 box TAATAA; weak evidence; PMID 14529615, 21040754
- ohsCp (first gene ohsC, small regulatory RNA OhsC); -35 box TTGTAA; -10 box CATAAT; strong evidence; PMID 14529615, 15718303
- shoBp (first gene shoB, toxic peptide ShoB); strong evidence; PMID 15718303
- ryfDp (first gene ryfD, small regulatory RNA RyfD); -35 box ATGGCA; -10 box TATAAC; strong evidence; PMID 14529615, 15718303
- ryjBp (first gene ryjB, small RNA RyjB); -35 box TTTACG; -10 box TAATAT; strong evidence; PMID 14529615, 15718303
- chiXp (first gene chiX, small regulatory RNA ChiX); -35 box TTGGCA; -10 box GACAAT; strong evidence; PMID 14529615, 14602901, 19426207
- yibDp1 (first gene waaH, UDP-glucuronate:LPS(HepIII) glycosyltransferase); -35 box GTGACT; -10 box TAATAT; weak evidence; PMID 14529615
- nrdRp (first gene nrdR, NrdR); -35 box TTGTTG; -10 box TAAAAT; weak evidence; PMID 14529615, 17496099
- sbcDp (first gene sbcD, ATP-dependent structure-specific DNA nuclease - SbcD subunit); -35 box AGCAAA; -10 box TATAAT; weak evidence; PMID 14529615, 2530497, 3550697
- csgDp2 (first gene csgD, DNA-binding transcriptional dual regulator CsgD); -35 box TTAAGA; -10 box AAATCA; strong evidence; PMID 14529615, 17468243
- sdaCp; -35 box TTGATT; -10 box TAATCT; weak evidence; PMID 14529615, 16892065
- ychHp (first gene ychH, stress-induced protein); strong evidence; PMID 14529615, 19838305
- dcuRp (first gene dcuR, DNA-binding transcriptional activator DcuR); -35 box TGAATA; -10 box TATTGC; strong evidence; PMID 14529615, 17618229
- surEp2 (first gene umpG, broad specificity 5'(3')-nucleotidase and polyphosphatase); -35 box TTGTCG; -10 box AATCAG; strong evidence; PMID 14529615, 7928962, 9387229
- ftsKp1 (first gene ftsK, cell division DNA translocase FtsK); -35 box GTGCAA; -10 box TACACT; strong evidence; PMID 11065367, 14529615, 1577702
- ftsKp2 (first gene ftsK, cell division DNA translocase FtsK); -35 box TTGAAG; -10 box TAGTAT; strong evidence; PMID 11065367, 14529615
- yeaRp (first gene yeaR, DUF1971 domain-containing protein YeaR); -35 box TTAAAA; -10 box TACCCT; strong evidence; PMID 14529615, 17720788
- sohAp (first gene prlF, antitoxin PrlF); -35 box TTGCAT; -10 box TATAAT; weak evidence; PMID 14529615, 2152898
- loiPp (first gene loiP, metalloprotease LoiP); -35 box TTCACC; -10 box TAGAAT; strong evidence; PMID 14529615, 17909889
- nagCp1 (first gene nagC, DNA-binding transcriptional dual regulator NagC); -35 box TTCATT; -10 box TATACT; strong evidence; PMID 14529615, 8626331
- nagCp2 (first gene nagC, DNA-binding transcriptional dual regulator NagC); -35 box CTCGAC; -10 box TATTAT; strong evidence; PMID 14529615, 8626331
- canp (first gene can, carbonic anhydrase 2); strong evidence; PMID 16818608, 19838305
- glnSp2 (first gene glnS, glutamine—tRNA ligase); -35 box TTTTTT; -10 box CATAAT; weak evidence; PMID 14529615, 16818608
- ybeDp (first gene ybeD, DUF493 domain-containing protein YbeD); -35 box TTGAAA; -10 box TATACT; weak evidence; PMID 14529615, 16818608, 16892065
- yceJp (first gene yceJ, putative cytochrome b561 YceJ); -35 box TTGCAA; -10 box CATTTT; weak evidence; PMID 14529615, 16818608
- lapAp1 (first gene lapA, lipopolysaccharide assembly protein A); -35 box TTGATT; -10 box AATCAT; strong evidence; PMID 14529615, 16818608, 16892065, 24722986
- rrsAp2 (first gene rrsA, 16S ribosomal RNA); -35 box TTGACT; -10 box TATTAT; weak evidence; PMID 14529615
- rrsEp2 (first gene rrsE, 16S ribosomal RNA); -35 box TTGACT; -10 box TAATAT; weak evidence; PMID 14529615
- rapAp3 (first gene rapA, RNA polymerase-binding ATPase and RNAP recycling factor); -35 box CTTGCA; -10 box CACCAT; strong evidence; PMID 14529615, 16818608, 16892065
- xerDp (first gene xerD, site-specific recombinase); -35 box GTGCTG; -10 box CATATT; weak evidence; PMID 14529615, 16818608
- crlp1; -35 box TTGCTA; -10 box TAAAAC; strong evidence; PMID 1357528, 16862137, 19838305
- tufAp1 (first gene tufA, translation elongation factor Tu 1); -35 box TTGACT; -10 box TAAACT; strong evidence; PMID 14529615, 16862137, 2207161, 6322136
- yafNp (first gene yafN, antitoxin YafN); -35 box GTGCTG; -10 box TATTAT; strong evidence; PMID 14529615, 16862137, 19943910, 19763168
- rutRp2 (first gene rutR, DNA-binding transcriptional regulator RutR); -35 box TTATTA; -10 box TAAAAT; strong evidence; PMID 14529615, 17919280
- safAp (first gene safA, two-component system connector SafA); -35 box CTCAGT; -10 box TATTTC; weak evidence; PMID 14529615, 19352034
- hfqp2 (first gene hfq, RNA-binding protein Hfq); -35 box CTGGAA; -10 box TAAAAC; strong evidence; PMID 14529615, 16862137, 8824618
- ydePp (first gene ydeP, putative oxidoreductase YdeP); -35 box TTTTTA; -10 box TAATTT; weak evidence; PMID 14529615, 19352034, 25749694
- frcp (first gene frc, formyl-CoA transferase); -35 box TTACCA; -10 box TATTCT; strong evidence; PMID 14529615, 19352034
- yfdXp (first gene yfdX, protein YfdX); -35 box TTCTCA; -10 box TATGAT; weak evidence; PMID 14529615, 19352034
- mutLp1 (first gene mutL, DNA mismatch repair protein MutL); -35 box TTCGGT; -10 box TATGAT; strong evidence; PMID 14529615, 8824618
- miaAp1 (first gene miaA, tRNA dimethylallyltransferase); -35 box TTTACA; -10 box TAGGCT; strong evidence; PMID 14529615, 8824618
- hfqp3 (first gene hfq, RNA-binding protein Hfq); -35 box TTGGTG; -10 box TACAAT; strong evidence; PMID 14529615, 16862137, 8824618
- lpxCp1 (first gene lpxC, UDP-3-O-acyl-N-acetylglucosamine deacetylase); -35 box TTGGGT; -10 box TAAACT; weak evidence; PMID 12907708, 14529615, 2824434
- yjjQp (first gene yjjQ, DNA-binding transcriptional repressor YjjQ); -35 box TTCACC; -10 box TAACCT; weak evidence; PMID 14529615, 18055596
- secGp1 (first gene secG, Sec translocon subunit SecG); -35 box TTGCGA; -10 box TAGTAT; strong evidence; PMID 14529615, 18033800
- secGp2 (first gene secG, Sec translocon subunit SecG); -35 box TTGCGA; -10 box TAGTAT; strong evidence; PMID 14529615, 18033800
- leuOp (first gene leuO, DNA-binding transcriptional dual regulator LeuO); -35 box TTCGCA; -10 box TATTAT; strong evidence; PMID 14529615, 15582999, 28252809
- cspEp2 (first gene cspE, transcription antiterminator and regulator of RNA stability CspE); -35 box TGGACA; -10 box TACTGG; strong evidence; PMID 14529615, 18177308
- cspEp1 (first gene cspE, transcription antiterminator and regulator of RNA stability CspE); -35 box TTGAGA; -10 box TAACTT; weak evidence; PMID 14529615, 18177308
- argOp (first gene argO, L-arginine exporter); -35 box TTTCCG; -10 box TATAGT; confirmed evidence; PMID 14529615, 17504942, 19838305, 18502871
- ykgMp (first gene ykgM, 50S ribosomal subunit protein L31B); -35 box TTGAAA; -10 box TATCTT; weak evidence; PMID 14529615
- yoaEp (first gene yoaE, TerC family inner membrane protein YoaE); -35 box TTGCCA; -10 box TATGTT; strong evidence; PMID 14529615, 9484892
- rpsBp (first gene tff, putative small RNA T44); -35 box TTGGTG; -10 box TATAAA; confirmed evidence; PMID 14529615, 18648071, 19838305, 25365487
- aceBp (first gene aceB, malate synthase A); -35 box TTGATT; -10 box TAGTCT; strong evidence; PMID 12492863, 14529615
- alkAp (first gene alkA, DNA-3-methyladenine glycosylase 2); -35 box AGCAAA; -10 box TATGCT; strong evidence; PMID 10075671, 14529615, 10049384, 10542189
- araBp (first gene araB, ribulokinase); -35 box CTGACG; -10 box TACTGT; strong evidence; PMID 14529615, 189315, 357433, 8479900
- araCp (first gene araC, DNA-binding transcriptional dual regulator AraC); -35 box TGGACT; -10 box GACACT; strong evidence; PMID 3279415, 7019009
- argCp (first gene argC, N-acetylglutamylphosphate reductase); -35 box TTGACA; -10 box TAGTAT; strong evidence; PMID 14529615, 6761650
- argEp1 (first gene argE, acetylornithine deacetylase); -35 box TTTATT; -10 box TATTTT; strong evidence; PMID 14529615, 6348703, 6761650
- argFp (first gene argF, CP4-6 prophage; ornithine carbamoyltransferase ArgF); -35 box TTGCAA; -10 box TATAAA; confirmed evidence; PMID 14529615, 369953, 6329710
- argIp (first gene argI, ornithine carbamoyltransferase ArgI); -35 box TTGCAA; -10 box TATAAA; strong evidence; PMID 14529615, 6329710
- argRp1 (first gene argR, DNA-binding transcriptional dual regulator ArgR); -35 box TTGCAT; -10 box AATAAT; strong evidence; PMID 14529615, 3116542
- aroFp (first gene aroF, 3-deoxy-7-phosphoheptulonate synthase, Tyr-sensitive); -35 box TTGAAA; -10 box TATCGT; strong evidence; PMID 14529615, 2857723, 12907708
- aroGp (first gene aroG, 3-deoxy-7-phosphoheptulonate synthase, Phe-sensitive); -35 box TTTACA; -10 box TAGATT; confirmed evidence; PMID 14529615, 16861804, 1970563
- aroHp1 (first gene aroH, 3-deoxy-7-phosphoheptulonate synthase, Trp-sensitive); -35 box GTGCAT; -10 box TATCAT; strong evidence; PMID 14529615, 1677907, 3315853
- aroLp1 (first gene aroL, shikimate kinase 2); -35 box TTCATT; -10 box TATAGT; strong evidence; PMID 14529615, 24146601, 3026317
- aroPp1 (first gene aroP, aromatic amino acid:H+ symporter AroP); -35 box GTGCAT; -10 box TATTCT; strong evidence; PMID 14529615, 3025182, 9209034
- bioAp (first gene bioA, adenosylmethionine-8-amino-7-oxononanoate aminotransferase); -35 box TTTTTT; -10 box TAGACT; weak evidence; PMID 14529615, 366433
- bioBp (first gene bioB, biotin synthase); -35 box TTGTAA; -10 box TAGGTT; weak evidence; PMID 14529615, 366433
- carAp2 (first gene carA, carbamoyl-phosphate synthetase small subunit); -35 box TTGATT; -10 box TAATAT; strong evidence; PMID 14529615, 17919280, 3065519, 6377309, 7616563, 7616564
- cirAp2 (first gene cirA, ferric catecholate outer membrane transporter CirA); -35 box TTAACA; -10 box TATCGT; strong evidence; PMID 14529615, 3316180
- cirAp1 (first gene cirA, ferric catecholate outer membrane transporter CirA); -35 box TTGATA; -10 box TATCGT; strong evidence; PMID 14529615, 3316180
- cyaAp (first gene cyaA, adenylate cyclase); -35 box TTTACG; -10 box TAAATT; strong evidence; PMID 14529615, 2982847, 6344011, 6357786
- deoCp1 (first gene deoC, deoxyribose-phosphate aldolase); -35 box TTCGAA; -10 box TAGAAT; strong evidence; PMID 14529615, 16453417
- deoCp2 (first gene deoC, deoxyribose-phosphate aldolase); -35 box ATCGAA; -10 box TAGAAT; weak evidence; PMID 14529615, 16453417
- dmsAp1 (first gene dmsA, dimethyl sulfoxide reductase subunit A); -35 box ATAATT; -10 box TAATAC; strong evidence; PMID 12079504, 14529615
- fhuAp (first gene fhuA, ferrichrome outer membrane transporter/phage receptor); -35 box TTTCGA; -10 box TATAAT; weak evidence; PMID 14529615
- dusBp (first gene dusB, tRNA-dihydrouridine synthase B); -35 box TTTCAT; -10 box TAATAT; confirmed evidence; PMID 11279109, 14529615, 14679232, 9973355, 11847119, 16885445, 12169603
- fnrp (first gene fnr, DNA-binding transcriptional dual regulator FNR); -35 box TTACTT; -10 box TAAAAT; weak evidence; PMID 14529615, 6292868
- frdAp (first gene frdA, fumarate reductase flavoprotein subunit); -35 box TTTCAG; -10 box TATACT; strong evidence; PMID 14529615, 2999070
- galSp (first gene galS, DNA-binding transcriptional dual regulator GalS); -35 box TTCACG; -10 box CAAAAT; weak evidence; PMID 14529615, 8416900
- galEp1 (first gene galE, UDP-glucose 4-epimerase); -35 box ATGTCA; -10 box TATGCT; confirmed evidence; PMID 11298753, 14529615, 4612533, 10406809, 7708499, 6092868, 20923764, 21445255, 22941635, 226959
- galEp2 (first gene galE, UDP-glucose 4-epimerase); -35 box ATGTCA; -10 box TATGCT; confirmed evidence; PMID 10760580, 10781573, 11298753, 14529615, 6271763, 6408264, 19007420, 6092868, 20923764, 21445255, 226959
- glnAp1 (first gene glnA, glutamine synthetase); -35 box GTCATT; -10 box TAATGT; strong evidence; PMID 11532153, 14529615
- glnLp (first gene glnL, protein histidine kinase NtrB); -35 box TTCGCG; -10 box TATAAT; weak evidence; PMID 14529615, 6131062, 6148334
- glpAp (first gene glpA, anaerobic glycerol-3-phosphate dehydrogenase subunit A); -35 box TTTCAC; -10 box TATGCG; weak evidence; PMID 14529615, 1556120, 9179845
- glpDp (first gene glpD, aerobic glycerol 3-phosphate dehydrogenase); -35 box TTACCT; -10 box TAATAT; weak evidence; PMID 14529615, 3045087, 8955388, 8593953
- glpTQp (first gene glpT, sn-glycerol 3-phosphate:phosphate antiporter); -35 box TTCACA; -10 box TAACAT; weak evidence; PMID 14529615, 1556120, 9179845, 31992590
- ivbLp (first gene ivbL, ilvBN operon leader peptide); -35 box TGAAAA; -10 box AAAGCT; strong evidence; PMID 14529615, 6292893
- ilvYp1 (first gene ilvY, DNA-binding transcriptional dual regulator IlvY); -35 box AGGAAA; -10 box TATATT; strong evidence; PMID 10588699, 11123701, 14529615, 3003115
- katGp (first gene katG, catalase/hydroperoxidase HPI); -35 box TTATAA; -10 box TATCGT; strong evidence; PMID 14529615, 2693740, 3045098, 31061166
- kdpFp (first gene kdpF, K+ transporting P-type ATPase subunit KdpF); -35 box TTGCGA; -10 box TACCCT; strong evidence; PMID 14529615, 1630316
- lacZp1 (first gene lacZ, β-galactosidase); -35 box TTTACA; -10 box TATGTT; strong evidence; PMID 14529615, 1649816, 2582140, 29728462, 8990294, 9829928, 22633488, 4601590
- lexAp (first gene lexA, DNA-binding transcriptional repressor LexA); -35 box TTCCAA; -10 box TATACT; strong evidence; PMID 14529615, 6261224
- malEp (first gene malE, maltose ABC transporter periplasmic binding protein); -35 box TGGAAA; -10 box TAGAGT; strong evidence; PMID 14529615, 6417341, 9000616
- malKp (first gene malK, maltose ABC transporter ATP binding subunit); -35 box TTTAAG; -10 box CATAGT; weak evidence; PMID 14529615, 2538630
- malPp (first gene malP, maltodextrin phosphorylase); -35 box ATGAGG; -10 box CAAACT; weak evidence; PMID 14529615, 6283313, 6379197
- melRp (first gene melR, DNA-binding transcriptional dual regulator MelR); -35 box CTCGCA; -10 box CATAAT; strong evidence; PMID 10760179, 14529615, 2830169
- metFp (first gene metF, 5,10-methylenetetrahydrofolate reductase); -35 box TTGACG; -10 box CATCTT; strong evidence; PMID 14529615, 6356036
- metHp1 (first gene metH, cobalamin-dependent methionine synthase); -35 box TTACCA; -10 box TATGGT; weak evidence; PMID 14529615, 2185137
- nagBp (first gene nagB, glucosamine-6-phosphate deaminase); -35 box TTACTG; -10 box TATCAT; strong evidence; PMID 14529615, 1848637, 2693951, 3284790, 7934873, 9469834
- narGp (first gene narG, nitrate reductase A subunit α); -35 box TTCCCA; -10 box TACCTT; weak evidence; PMID 14529615, 1528882, 2041473
- narKp1 (first gene narK, nitrate:nitrite antiporter NarK); -35 box ATCAAA; -10 box TAAGGT; weak evidence; PMID 14529615, 1474901
- nirBp (first gene nirB, nitrite reductase (NADH) large subunit); -35 box ATCAAT; -10 box TAAGGT; strong evidence; PMID 1435259, 14529615, 2445993, 12644479
- nrdAp (first gene nrdA, ribonucleoside-diphosphate reductase 1 subunit α); -35 box TTGCAA; -10 box TATCTT; weak evidence; PMID 14529615, 3013616
- ompAp1 (first gene ompA, outer membrane protein A); -35 box TTGTAA; -10 box TAGACT; strong evidence; PMID 14529615, 6298577
- ompCp1 (first gene ompC, outer membrane porin C); -35 box TTGGAT; -10 box GAGAAT; confirmed evidence; PMID 14529615, 19838305, 2203749, 16618701
- ompFp (first gene ompF, outer membrane porin F); -35 box TAGCGA; -10 box AAAGAT; weak evidence; PMID 14529615, 6208372, 16618701, 16077119, 12907708
- oxyRp (first gene oxyR, DNA-binding transcriptional dual regulator OxyR); -35 box TTGATA; -10 box TATTCT; strong evidence; PMID 14529615, 2471187, 9324269
- phoAp (first gene phoA, alkaline phosphatase); -35 box ATAAAG; -10 box TATAGT; weak evidence; PMID 14529615, 3537313, 3537962
- phoBp (first gene phoB, DNA-binding transcriptional dual regulator PhoB); -35 box TTCATA; -10 box CATAAT; weak evidence; PMID 14529615, 3537313
- purCp (first gene purC, phosphoribosylaminoimidazole-succinocarboxamide synthase); -35 box CTGGAA; -10 box TATGAT; weak evidence; PMID 14529615, 2120198, 2198266
- purHp (first gene purH, bifunctional AICAR transformylase/IMP cyclohydrolase); -35 box AGCGTT; -10 box TACAAT; weak evidence; PMID 14529615, 2198266, 2687276
- purLp (first gene purL, phosphoribosylformylglycinamide synthetase); -35 box TTTCGT; -10 box TATAAT; strong evidence; PMID 14529615, 2198266, 2531746, 849408
- purMp (first gene purM, phosphoribosylformylglycinamide cyclo-ligase); -35 box CTCGCA; -10 box TAGAAT; strong evidence; PMID 14529615, 2198266, 3015935, 12907708
- purRp (first gene purR, DNA-binding transcriptional repressor PurR); -35 box TTCCCC; -10 box CAAAAT; strong evidence; PMID 14529615, 2198266, 3058704
- pyrCp (first gene pyrC, dihydroorotase); -35 box TTTCGT; -10 box TATCCT; strong evidence; PMID 1345912, 14529615
- pyrDp (first gene pyrD, dihydroorotate dehydrogenase, type 2); -35 box TTCCCT; -10 box CATAAT; strong evidence; PMID 14529615, 2992959
- recAp (first gene recA, DNA recombination/repair protein RecA); -35 box TTGATA; -10 box TATAAT; strong evidence; PMID 12547390, 14529615
- rhaSp (first gene rhaS, DNA-binding transcriptional activator RhaS); -35 box TTTAAG; -10 box TACTAT; strong evidence; PMID 14529615, 8230210, 1688950, 2405166, 3316663
- rpoHp5 (first gene rpoH, RNA polymerase sigma factor RpoH); -35 box ATCACG; -10 box TAACCT; strong evidence; PMID 14529615, 16159766, 17185540, 2139650, 9767576
- sodAp (first gene sodA, superoxide dismutase (Mn)); -35 box TTTCAA; -10 box TATAAT; strong evidence; PMID 14529615, 3520487, 31992590
- ssbp3 (first gene ssb, ssDNA-binding protein); -35 box ATGCAT; -10 box AACAAT; strong evidence; PMID 14529615, 16140472, 2991853
- sulAp (first gene sulA, cell division inhibitor SulA); -35 box TTGATC; -10 box TACTGT; confirmed evidence; PMID 14529615, 21398637, 6306396
- trpLp (first gene trpL, trp operon leader peptide); -35 box TTGACA; -10 box TAACTA; strong evidence; PMID 14529615, 32916947, 7012834, 781271
- trpRp (first gene trpR, DNA-binding transcriptional repressor TrpR); -35 box TTACTG; -10 box TATCGT; confirmed evidence; PMID 14529615, 7012834, 3315853
- tyrRp (first gene tyrR, DNA-binding transcriptional dual regulator TyrR); -35 box TTCCTG; -10 box TATCAT; weak evidence; PMID 14529615, 3001057
- uvrAp (first gene uvrA, UvrABC excision nuclease subunit A); -35 box TTCATT; -10 box CATAAT; strong evidence; PMID 14529615, 16140472, 6283374
- uvrBp2 (first gene uvrB, UvrABC excision nuclease subunit B); -35 box ATGAAC; -10 box TATAAT; strong evidence; PMID 14529615, 6280873
- uvrDp1 (first gene uvrD, DNA helicase II); -35 box TTGGCA; -10 box TATAAT; weak evidence; PMID 14529615, 3038838
- adap (first gene ada, DNA-binding transcriptional dual regulator / DNA repair protein Ada); -35 box TTGCGT; -10 box TAAAGG; strong evidence; PMID 14529615, 3529081
- ahpCp1 (first gene ahpC, alkyl hydroperoxide reductase, AhpC component); -35 box TTAGCC; -10 box TACCTT; strong evidence; PMID 14529615, 2693740, 31992590
- ansBp2 (first gene ansB, L-asparaginase 2); -35 box GTCAAA; -10 box GATAAT; strong evidence; PMID 14529615, 8412660
- araEp (first gene araE, arabinose:H+ symporter); -35 box CTGACA; -10 box TATTTT; strong evidence; PMID 14529615, 6319708
- cysBp (first gene cysB, DNA-binding transcriptional dual regulator CysB); -35 box GTGGTT; -10 box TATTAT; weak evidence; PMID 14529615, 3032952
- cysJp (first gene cysJ, sulfite reductase, flavoprotein subunit); -35 box TTTAAT; -10 box TAACCT; strong evidence; PMID 14529615, 2701932
- cysKp1 (first gene cysK, cysteine synthase A); -35 box TTACTT; -10 box TATGCT; strong evidence; PMID 14529615, 19838305, 3290198
- fadBp (first gene fadB, multifunctional fatty acid oxidation complex subunit alpha); -35 box TTGCAT; -10 box CACACT; weak evidence; PMID 14529615, 1712230
- ilvIHp1 (first gene ilvI, acetolactate synthase / acetohydroxybutanoate synthase, catalytic subunit); -35 box TTGCTT; -10 box TAATGT; strong evidence; PMID 1447135, 14529615, 3891724, 8071194, 8429549
- purEp (first gene purE, N5-carboxyaminoimidazole ribonucleotide mutase); -35 box TTTCCT; -10 box TATTCT; strong evidence; PMID 12907708, 14529615, 2198266, 2464576
- rpoHp4 (first gene rpoH, RNA polymerase sigma factor RpoH); -35 box TTGTGG; -10 box TAAAAC; strong evidence; PMID 14529615, 16159766, 17185540, 3315851, 3323832, 9767576
- kblp (first gene kbl, 2-amino-3-ketobutyrate CoA ligase); -35 box ATCTCG; -10 box TAATAT; strong evidence; PMID 14529615, 3287333
- tnaCp (first gene tnaC, tnaAB operon leader peptide); -35 box TTCAGA; -10 box AATAAT; strong evidence; PMID 14529615, 6284718
- phoEp (first gene phoE, outer membrane porin PhoE); -35 box ATATCT; -10 box TAAAAA; strong evidence; PMID 14529615, 2828642
